Pathway figure: Regulators of ATP7A trafficking
Paper: Trafficking of the Menkes copper transporter ATP7A is regulated by clathrin-, AP-2–, AP-1–, and Rab22-dependent steps. Zoe G. Holloway, et al. Mol Biol Cell. 2013 Jun 1;24(11):1735-1748. PMC3667726, FIGURE 9:
Automatic matches of the figure's words to Homo sapiens gene names (unchecked): FOSL1, JUNB, FOSB, CLTA, FOS, JUND, TG, FOSL2, CLTB, JUN, CLTC, TFAP2A, ATP7A

Caption: Regulators of ATP7A trafficking. Schematic representation of the proposed trafficking routes taken by endogenous ATP7A, either constitutively (left) or induced by copper level changes (right). Routes are marked by arrows, and blocks imposed by RNAi, mutant constructs, or drug treatment are shown (see also ). Putative involvement of AP-2 in the constitutive pathway is shown as (?) (see the text). AP180-C shows a similar phenotype to clathrin knockdown and is not included in the scheme. Rab22aQ64L expression causes disruption of the TGN, which is not illustrated. Copper-induced forward pathway is shown as a direct trafficking step to the PM, although intermediary vesicles might be involved as in the constitutive route. V, vesicle.
